Curated chemical-gene interactions, Comparative Toxicogenomics Database
Organism: Rattus norvegicus

The compound results in increased activity of protein:
- Casp3, Casp9, Got1, Gpt (PMID 30273099)

The compound results in increased secretion of protein:
- Cycs (PMID 30273099)

Effects on cell and tissue processes:
- the compound results in increased membrane lipid catabolic process, in Liver, Mitochondria (PMID 30273099)
- the compound affects mitochondrial permeability transition pore complex, in Liver, Mitochondria (PMID 30273099)
- the compound results in increased positive regulation of mitochondrial membrane permeability, in Liver, Mitochondria (PMID 30273099)

Compound: Amoxicillin-Potassium Clavulanate Combination (MeSH D019980)
